Pathway figure: Targeting immunosuppressive molecular pathways in EC
Paper: Emerging Therapeutic Biomarkers in Endometrial Cancer. Peixin Dong, et al. Biomed Res Int. 2013;2013:130362. PMC3693108, F5

Caption: Targeting immunosuppressive molecular pathways in EC. Tumor cell induces immunosuppression by the production of immunosuppressive factors such as TGF-β, IL-10, VEGF, and COX-2. Tumor cells undergoing EMT can acquire both aggressive and immunosuppressive properties. Wnt/β-catenin pathway and STAT3-related pathway are activated in tumor cells and immunosuppressive cells and therefore they seem to be attractive targets for EC immunotherapy.
